A KEGG ortholog group

## Functional classification
KEGG Orthology (KO) > Brite Hierarchies > Protein families: signaling and cellular processes > GTP-binding proteins
GTP-binding proteins > Small (monomeric) G-proteins > Ras Family > Others

This ortholog is Ras-related and estrogen-regulated growth inhibitor-like protein.
KEGG ortholog K17198
Symbol: RERGL

## Genes in model organisms
Homo sapiens (human): RERGL
Mus musculus (house mouse): Rergl
Rattus norvegicus (rat): Rergl
Danio rerio (zebrafish): zgc:171704, zgc:64022, rergla, si:dkeyp-59c12.1, rerglb
